Calreticulin oligomer complex (Calreticulin, CALR, UniProt P27797)

Organism: Homo sapiens

Function:
Molecular calcium-binding chaperone promoting folding, oligomeric assembly and quality control in the ER via the calreticulin/calnexin cycle. This lectin interacts transiently with almost all of the monoglucosylated glycoproteins that are synthesized in the ER. Interacts with the DNA-binding domain of NR3C1 and mediates its nuclear export